A biochemical reaction

Equation:
5'''-epi-Lividomycin B <=> Lividomycin B

Compounds:
- Lividomycin B (C18003, C23H45N5O13)
- 5'''-epi-Lividomycin B (C21264, C23H45N5O13)

Substrate-product pairs:
- Lividomycin B / 5'''-epi-Lividomycin B (RC01780)

Pathways:
- Neomycin, kanamycin and gentamicin biosynthesis (map00524)
- Biosynthesis of secondary metabolites (map01110)

The reaction described above: 5'''-epi-lividomycin-B 5'''-epimerase
KEGG reaction R11288

Enzymes:
- (EC 5.1.3.-)

Orthologs:
- 5'''-epimerase (livN, parN, K20588)

Comment:
- deduced reaction

References:
- Clausnitzer D et al. The oxidoreductases LivQ and NeoQ are responsible for the different 6'-modifications in the aminoglycosides lividomycin and neomycin. J Appl Microbiol 111:642-51 (2011) PMID:21689223
